Coenzyme A biosynthesis in Haemophilus influenzae (strain 86-028NP)

Class: Cofactor biosynthesis

Sub-pathway: CoA from (R)-pantothenate
Step 4 of 5: Phosphopantetheine adenylyltransferase, gene coaD (NTHI0771), UniProt Q4QMR6, EC 2.7.7.3
  (R)-4'-phosphopantetheine + ATP + H(+) = 3'-dephospho-CoA + diphosphate [RHEA:19801]
  Cofactors: Mg(2+)
  Location: Cytoplasm
  Evidence for the pathway: by sequence model
Step 5 of 5: Dephospho-CoA kinase, gene coaE (NTHI1055), UniProt Q4QM18, EC 2.7.1.24
  3'-dephospho-CoA + ATP = ADP + CoA + H(+) [RHEA:18245]
  Location: Cytoplasm
  Evidence for the pathway: by sequence model
